Organism: Homo sapiens
Source: CORUM
Purification: coimmunoprecipitation
Reference: PMID 16116422

Subunits (8):
- FANCF (FA complementation group F): Fanconi anemia group F protein
- FANCG (FA complementation group G): Fanconi anemia group G protein
- FANCE (FA complementation group E): Fanconi anemia group E protein
- FANCB (FA complementation group B): Fanconi anemia group B protein
- FANCL (FA complementation group L): E3 ubiquitin-protein ligase FANCL
- FANCA (FA complementation group A): Fanconi anemia group A protein
- FANCC (FA complementation group C): Fanconi anemia group C protein
- FANCM (FA complementation group M): Fanconi anemia group M protein

Complex: FA complex (Fanconi anemia complex)
The Fanconi complex normally promotes a cascade of changes in a biochemical pathway that ultimately leads to the repair of cellular DNA damage. But if any of the proteins within the complex are mutated, the enzyme FancL is disabled and the DNA repair pathway is disrupted.
Functions: nucleus; DNA damage response; protein ubiquitination
Disease: FA complex is involved in Fanconi anemia (FA) disease.
